Organism: Aspergillus fumigatus Af293
Core enzymes: NR-PKS

Genes, in cluster order
- tpcM (AFUA_4G14460; EAL89349.1; 319 aa, -): methyltransferase TpcM
- tpcL (AFUA_4G14480; EAL89348.2; 161 aa, -): anthrone oxygenase TpcL
- tpcK (AFUA_4G14470; EAL89347.1; 142 aa, +): decarboxylase TpcK
- tpcJ (AFUA_4G14490; EAL89346.1; 609 aa, +): laccase TpcJ. EC 1.10.3.2
- tpcI (AFUA_4G14500; EAL89345.1; 445 aa, +): dioxygenase TpcI
- tpcH (AFUA_4G14510; EAL89344.2; 282 aa, -): methyltransferase TpcH
- tpcG (AFUA_4G14520; EAL89343.1; 263 aa, +): short-chain dehydrogenase/reductase TpcG
- tpcF (AFUA_4G14530; EAL89342.1; 225 aa, +): glutathione S-transferase TpcF
- tpcE (AFUA_4G14540; EAL89341.2; 396 aa, -): transcription factor TpcE
- tpcD (AFUA_4G14550; EAL89340.1; 437 aa, -): transcriptional coactivator TpcD
- tpcC (AFUA_4G14560; EAL89339.1; 1782 aa, -): polyketide synthase TpcC
- tpcB (AFUA_4G14570; EAL89338.1; 339 aa, +): metallo-beta-lactamase-like thioesterase TpcB
- tpcA (AFUA_4G14580; EAL89337.1; 482 aa, +): methyltransferase TpcA

References: PMID 26242966, doi:10.1111/1462-2920.13007

The cluster makes trypacidin (FunBGCs FBGC00246).